MAP4K5 (Homo sapiens): relations recorded in HumanCyc
These relations were computed from reaction records, so a cited paper may support only one of the underlying steps.

MAP4K5 catalyses a step that follows the step catalysed by OGA [PMID 11788610].